complex I assembly factor TMEM126B
KEGG ortholog K18165
Symbol: TMEM126B

## Diseases
Mitochondrial complex I deficiency (H00473)

## Functional classification
KEGG Orthology (KO) > Brite Hierarchies > Protein families: genetic information processing > Mitochondrial biogenesis
Mitochondrial biogenesis > Mitochondrial quality control factors > Mitochondrial respiratory chain complex assembly factors > Complex-I assembly factors

## Genes in model organisms
Homo sapiens (human): TMEM126B
Mus musculus (house mouse): Tmem126b
Rattus norvegicus (rat): Tmem126b

## References
Andrews B et al. Assembly factors for the membrane arm of human complex I. Proc Natl Acad Sci U S A 110:18934-9 (2013) doi:10.1073/pnas.1319247110
Heide H et al. Complexome profiling identifies TMEM126B as a component of the mitochondrial complex I assembly complex. Cell Metab 16:538-49 (2012) doi:10.1016/j.cmet.2012.08.009
